NAD(+) biosynthesis in Clostridium botulinum (strain ATCC 19397 / Type A)

Class: Cofactor biosynthesis

Sub-pathway: deamido-NAD(+) from nicotinate D-ribonucleotide
Step 1 of 1: Probable nicotinate-nucleotide adenylyltransferase, gene nadD (CLB_3009), UniProt A7FXU4, EC 2.7.7.18
  nicotinate beta-D-ribonucleotide + ATP + H(+) = deamido-NAD(+) + diphosphate [RHEA:22860]
  Evidence for the pathway: by sequence model
